Reaction: NADH + H+ + 3-Hydroxy-2-methylpyridine-4,5-dicarboxylate <-> NAD+ + H2O + 2-Methyl-3-hydroxy-5-formylpyridine-4-carboxylate (SABIO-RK)

Pseudomonas sp.: With NAD(+) or NADP(+) as acceptor (EC 1.1.1). Source: Enzymes of vitamin B6 degradation. Purification and properties of isopyridoxal dehydrogenase and 5-formyl-3-hydroxy-2-methylpyridine-4-carboxylic-acid dehydrogenase (PMID 3533936).
  2-Methyl-3-hydroxy-5-formylpyridine-4-carboxylate + NAD+ + H2O => 3-Hydroxy-2-methylpyridine-4,5-dicarboxylate + NADH + H+; rate law Michaelis-Menten; pH 8, 25 °C; concentration(NAD+) 0.00025 M, kcat 400 to 670 s^-1, concentration(2-Methyl-3-hydroxy-5-formylpyridine-4-carboxylate) 5e-05 to 0.001 M, Km(2-Methyl-3-hydroxy-5-formylpyridine-4-carboxylate) 0.0001 M, Vmax 0.0007167 mol s^-1 g^-1
  2-Methyl-3-hydroxy-5-formylpyridine-4-carboxylate + H2O + NAD+ => NADH + H+ + 3-Hydroxy-2-methylpyridine-4,5-dicarboxylate; rate law Michaelis-Menten; pH 8, 25 °C; kcat 400 to 670 s^-1, concentration(2-Methyl-3-hydroxy-5-formylpyridine-4-carboxylate) 0.001 M, Vmax 0.0007167 mol s^-1 g^-1, Km(NAD+) 2.5e-05 M, concentration(NAD+) 5e-06 to 0.0001 M
  H2O + NAD+ + 2-Methyl-3-hydroxy-5-formylpyridine-4-carboxylate => 3-Hydroxy-2-methylpyridine-4,5-dicarboxylate + NADH + H+; inhibited by 4-Deoxy-Isopyridoxal; rate law Competitive inhibition; pH 8, 25 °C; Ki(4-Deoxy-Isopyridoxal) 0.00175 M
  NAD+ + H2O + 2-Methyl-3-hydroxy-5-formylpyridine-4-carboxylate => NADH + H+ + 3-Hydroxy-2-methylpyridine-4,5-dicarboxylate; inhibited by Salicylaldehyde; rate law Noncompetitive inhibition; pH 8, 25 °C; Ki(Salicylaldehyde) 4e-05 M
  H2O + NAD+ + 2-Methyl-3-hydroxy-5-formylpyridine-4-carboxylate => 3-Hydroxy-2-methylpyridine-4,5-dicarboxylate + H+ + NADH; inhibited by Pyridoxal phosphate; rate law Noncompetitive inhibition; pH 8, 25 °C; Ki(Pyridoxal phosphate) 0.0015 M
  H2O + 2-Methyl-3-hydroxy-5-formylpyridine-4-carboxylate + NAD+ => 3-Hydroxy-2-methylpyridine-4,5-dicarboxylate + NADH + H+; inhibited by Pyridoxal; rate law Noncompetitive inhibition; pH 8, 25 °C; Ki(Pyridoxal) 0.0027 M